The Channel-forming δ-Endotoxin Insecticidal Crystal Protein (ICP) Family (TC 1.C.2)

Transporter Classification Database family. Class 1: Channels/Pores; subclass 1.C: Pore-Forming Toxins (Proteins and Peptides).

The ICP family proteins (Cry proteins; δ-Endotoxins) are produced during sporulation by various strains of Bacillus thuringiensis as proteinaceous crystalline inclusions. They have been called ICPs. Each ICP is specific for a different group of related insects or other invertebrates. ICPs are widely used as biopesticides, particularly as insecticides. The primary action of Cry toxins is to lyse midgut epithelial cells in the target insect by forming lytic pores on the apical membrane. After interaction with the cadherin receptor, Cry proteins undergo conformational changes from a monomeric structure to a pre-pore-oligomeric form that is able to interact with a second GPI-anchored aminopeptidase-N receptor and then insert into lipid membranes. Analysis of the stability of monomeric, pre-pore and pore structures of Cry1Ab toxin after urea and thermal denaturation suggested that a more flexible conformation could be necessary for membrane insertion. Flexiblity is obtained by toxin oligomerization. Domain I is involved in the intermolecular interaction within the oligomeric Cry1Ab, and this domain is inserted into the membrane (Pardo-Lopez et al., 2006).

Specificity against the following insect orders has been observed: Lepidoptera, Diptera, Coleoptera, Hymenoptera, Homoptera, Phthiraptera, Mallophaga and Acri. Other invertebrate orders susceptible to their action include Nemathelminthes, Platyhelminthes and Sarcomastigorphora. The ICPs were initially classified according to the host organism in which they act, but close homologues were subsequently found to act on many different hosts. A classification system based exclusively on sequence similarity has recently been proposed. More than 50 sequenced ICPs have been classified into 15 families. However, the phylogenetic tree of the channel-forming domains reveal three primary branches.

Native ICPs (pro-Cry proteins) are 50-140 kDa in size. They are proteolytically activated after ingestion by the host organism to give the toxic protein fragments. Each one probably binds to a glycoprotein receptor in the apical microvillar membranes of epithelial midgut cells. The toxin then undergoes a conformational change, inserting into the membrane to form an oligomeric pore that causes osmotic cell lysis.

The crystal structures of two homologous toxins (Cry3A; Coleopteran-specific) and (Cry1Aa; Lepidopteran-specific) have been reported. They contain three domains. Domain I (N-termini; 220 residues) is the channel-forming domain. It is a seven helix bundle in which a central helix (helix 5) is surrounded by the other six helices. The six helices are amphipathic and long enough to span the 30Å membrane bilayer. Domain II (central 200 residues) is the specificity-determining domain which binds the receptor proteins in the insect midgut membrane. Domain III (C-termini; ~150 residues) is functionally less well defined and may transduce information from domain II (receptor binding domain) to domain I (channel-forming domain). Domain III may also regulate channel activity, stabilize the toxin, and function together with Domain II in receptor binding. Toxicity has been explained by formation of transmembrane oligomeric pores or ion channels and by the ability of the monomeric toxin to subvert cellular signaling pathways. In vitro biophysical studies suggest that helices alpha4 and alpha5 in domain I insert into the lipid bilayer as an alpha-helical hairpin. A trimeric model for the ion conducting channel has been proposed (Torres et al., 2007).

The generalized transport reaction catalyzed by these toxins is:

Small molecules (in) small molecules (out)